# IME2

Organism: Saccharomyces cerevisiae
Source: iPTMnet
Note: the organism is that of the substrates

Substrates (phosphorylation sites) (5):
- RFA2 (Rfa2p): S27 (PhosphoGRID); S27 (RLIMS-P); PMID 16294044, 17137646, 18407956
- SUM1 (Sum1p): T306 (PhosphoGRID); T306 (RLIMS-P); PMID 19528232, 17198398
- IME2 (protein kinase IME2): T242 (RLIMS-P); PMID 16684773
- SIC1 (cyclin-dependent protein serine/threonine kinase inhibiting protein SIC1): S145 (PhosphoGRID); T45 (PhosphoGRID); T48 (PhosphoGRID); PMID 16776651, 20489023, 20399186, 9346239
- CDH1 (Cdh1p): S193 (PhosphoGRID); S233 (PhosphoGRID); S32 (PhosphoGRID); S50 (PhosphoGRID); T136 (PhosphoGRID); T51 (PhosphoGRID); PMID 17349956
